Pathway figure: Linear ubiquitination signals in adaptive immune responses
Paper: Linear ubiquitination signals in adaptive immune responses. Fumiyo Ikeda. Immunol Rev. ;266(1):222-236. PMC4506786, F1
Automatic matches of the figure's words to Homo sapiens gene names (unchecked): TNF, TRADD, TRAF2, TRAF5, CYLD, TAB2, OTULIN, SHARPIN

Caption: Different linkage types of ubiquitin chains including Met 1-, Lys 11-, Lys 48-, and Lys 63-linked ubiquitin chains participate in the TNF-induced NF-κB signaling pathway and have roles in fine-tuning the regulation of the downstream cascade. Ubiquitin chains are generated by E3 ligases (shown in orange), such as cIAP, HOIP containing LUBAC complex, and SCF-βTrCP. These ubiquitin chains are hydrolyzed by DUBs (in yellow) such as OTULIN and CYLD. A20 has a dual role as an E3 ligase as well as a DUB. Ubiquitination of the substrates including cIAPs, RIPK1, NEMO, and IκB-α have shown to be critical for the signaling pathway.
